Ortholog: Straboviridae terminase, small subunit
KEGG ortholog K21524
Symbol: gp16

[Pathways]
  Virion - Bacteriophages T4 and T7 (map03259)

[Functional classification]
  KEGG Orthology (KO) > Brite Hierarchies > Viral protein families > Viral proteins
  Viral proteins > dsDNA viruses (phages) > Escherichia phage

[References]
  Al-Zahrani AS et al. The small terminase, gp16, of bacteriophage T4 is a regulator of the DNA packaging motor. J Biol Chem 284:24490-500 (2009) PMID:19561086
